MNXR152176: Glucosyltransferase III (LPS core synthesis)

Reaction: UDP (MNXM1102128) + H(+) (MNXM1) + Glucosyl-glucosyl-galactosyl-glucosyl-inner core oligosaccharide lipid A (MNXM738096) = UDP-alpha-D-glucose (MNXM1364019) + Glucosyl-galactosyl-glucosyl-inner core oligosaccharide lipid A (MNXM738093)
Mass and charge balanced.
Compounds:
- UDP (MNXM1102128; chebi:58223), C9H11N2O12P2, charge -3, SMILES O=C1C=CN([C@@H]2O[C@H](COP(=O)([O-])OP(=O)([O-])[O-])[C@@H](O)[C@H]2O)C(=O)N1
- H(+) (MNXM1; mnx:PROTON), H, charge 1, SMILES [H+]
- Glucosyl-glucosyl-galactosyl-glucosyl-inner core oligosaccharide lipid A (MNXM738096; biggM:gggagicolipa), C169H295N2O94P4, charge -7, SMILES CCCCCCCCCCCCCC(=O)OC(CCCCCCCCCCC)CC(=O)OC1C(NC(=O)CC(CCCCCCCCCCC)OC(=O)CCCCCCCCCCC)C(OCC2OC(OP(=O)([O-])O)C(NC(=O)CC(O)CCCCCCCCCCC)C(OC(=O)CC(O)CCCCCCCCCCC)C2O)OC(COC2(C(=O)[O-])CC(OC3(C(=O)[O-])CC(OC4(C(=O)[O-])CC(O)C(O)C(C(O)CO)O4)C(OC4OC(C)C(O)C(O)C4O)C(C(O)CO)O3)C(OC3OC(C(O)CO)C(OP(=O)([O-])O)C(OC4OC(C(O)COC5OC(C(O)CO)C(O)C(O)C5O)C(OP(=O)([O-])O)C(OC5OC(COC6OC(CO)C(O)C(O)C6O)C(O)C(OC6OC(CO)C(O)C(O)C6OC6OC(CO)C(O)C(O)C6O)C5O)C4O)C3O)C(C(O)CO)O2)C1OP(=O)([O-])O
- UDP-alpha-D-glucose (MNXM1364019; chebi:58885), C15H22N2O17P2, charge -2, SMILES O=C1C=CN([C@@H]2O[C@H](COP(=O)([O-])OP(=O)([O-])O[C@H]3O[C@H](CO)[C@@H](O)[C@H](O)[C@H]3O)[C@@H](O)[C@H]2O)C(=O)N1
- Glucosyl-galactosyl-glucosyl-inner core oligosaccharide lipid A (MNXM738093; biggM:ggagicolipa), C163H285N2O89P4, charge -7, SMILES CCCCCCCCCCCCCC(=O)OC(CCCCCCCCCCC)CC(=O)OC1C(NC(=O)CC(CCCCCCCCCCC)OC(=O)CCCCCCCCCCC)C(OCC2OC(OP(=O)([O-])O)C(NC(=O)CC(O)CCCCCCCCCCC)C(OC(=O)CC(O)CCCCCCCCCCC)C2O)OC(COC2(C(=O)[O-])CC(OC3(C(=O)[O-])CC(OC4(C(=O)[O-])CC(O)C(O)C(C(O)CO)O4)C(OC4OC(C)C(O)C(O)C4O)C(C(O)CO)O3)C(OC3OC(C(O)CO)C(OP(=O)([O-])O)C(OC4OC(C(O)COC5OC(C(O)CO)C(O)C(O)C5O)C(OP(=O)([O-])O)C(OC5OC(COC6OC(CO)C(O)C(O)C6O)C(O)C(OC6OC(CO)C(O)C(O)C6O)C5O)C4O)C3O)C(C(O)CO)O2)C1OP(=O)([O-])O

The same reaction in each source database:
- BiGG GLCTR3 (Glucosyltransferase III (LPS core synthesis)): Glucosyl-glucosyl-galactosyl-glucosyl-inner core oligosaccharide lipid A + H+ + UDP C9H11N2O12P2 = Glucosyl-galactosyl-glucosyl-inner core oligosaccharide lipid A + UDPglucose
- VMH GLCTR3: UDPglucose + glucosyl-galactosyl-glucosyl-inner core oligosaccharide lipid A => h + UDP + glucosyl-glucosyl-galactosyl-glucosyl-inner core oligosaccharide lipid A
